Pyridoxal 5'-phosphate salvage in Azorhizobium caulinodans (strain ATCC 43989 / DSM 5975 / JCM 20966 / LMG 6465 / NBRC 14845 / NCIMB 13405 / ORS 571)

Class: Cofactor metabolism

Sub-pathway: pyridoxal 5'-phosphate from pyridoxamine 5'-phosphate
Step 1 of 1: Pyridoxine/pyridoxamine 5'-phosphate oxidase, gene pdxH (AZC_1197), UniProt A8HRJ3, EC 1.4.3.5
  pyridoxamine 5'-phosphate + O2 + H2O = pyridoxal 5'-phosphate + H2O2 + NH4(+) [RHEA:15817]
  pyridoxine 5'-phosphate + O2 = pyridoxal 5'-phosphate + H2O2 [RHEA:15149]
  Cofactors: FMN
  Function: Catalyzes the oxidation of either pyridoxine 5'-phosphate (PNP) or pyridoxamine 5'-phosphate (PMP) into pyridoxal 5'-phosphate (PLP).
  Evidence for the pathway: by sequence model

Sub-pathway: pyridoxal 5'-phosphate from pyridoxine 5'-phosphate
Step 1 of 1: Pyridoxine/pyridoxamine 5'-phosphate oxidase, gene pdxH (AZC_1197), UniProt A8HRJ3, EC 1.4.3.5
  pyridoxamine 5'-phosphate + O2 + H2O = pyridoxal 5'-phosphate + H2O2 + NH4(+) [RHEA:15817]
  pyridoxine 5'-phosphate + O2 = pyridoxal 5'-phosphate + H2O2 [RHEA:15149]
  Cofactors: FMN
  Function: Catalyzes the oxidation of either pyridoxine 5'-phosphate (PNP) or pyridoxamine 5'-phosphate (PMP) into pyridoxal 5'-phosphate (PLP).
  Evidence for the pathway: by sequence model
